Regulon: NmlR regulon
Organism: Streptococcus pneumoniae TIGR4
Source: RegPrecise 3
Regulator type: Transcription factor
Regulation mode: activator
Size: 2 genes in 1 operons
Method: comparative genomics reconstruction; positions are relative to the first gene's start codon
Biological process: Carbonyl stress response
Effector: Methylglyoxal; Formaldehyde; Nitric oxide
Regulator family: MerR
Regulator locus tag: SP_1856
Regulog: NmlR - Streptococcaceae

Regulated operons:
Operon nmlR-adhC
  Site: GCTTGACTTGGAGTCAACT at -91 (score 6.9)
  nmlR (SP_1856): Carbonyl stress response transcriptional regulator, MerR family
  adhC (SP_1855): Alcohol dehydrogenase, zinc-containing (EC 1.1.1.1)
